Caption: Schematic diagram of the disturbed metabolic pathways detected by 1H NMR urine analysis. *Tissue compartments are used to illustrate the glucose–alanine and Cori cycles. (For interpretation of the references to color in this figure and in the description of the figure in the text, the reader is referred to the Web version of this article.)
Paper: Correlative and quantitative 1H NMR-based metabolomics reveals specific metabolic pathway disturbances in diabetic rats. Shucha Zhang, et al. Anal Biochem. ;383(1):10.1016/j.ab.2008.07.041. PMC3867451, F4
Pathway figure: Schematic diagram of the disturbed metabolic pathways detected by 1H NMR urine analysis
